FUBP3: pathway-derived functional interactions
Reactome functional interaction network. Organism: Homo sapiens.

FUBP3 is acted on by [expression control] GABPA.